Pathway: pyridoxal 5'-phosphate salvage
Organism: Rhodopseudomonas palustris (strain BisB18)

Class: Cofactor metabolism

Sub-pathway: pyridoxal 5'-phosphate from pyridoxamine 5'-phosphate
Step 1 of 1: Pyridoxine/pyridoxamine 5'-phosphate oxidase, gene pdxH (RPC_1136), UniProt Q21A86, EC 1.4.3.5
  pyridoxamine 5'-phosphate + O2 + H2O = pyridoxal 5'-phosphate + H2O2 + NH4(+) [RHEA:15817]
  pyridoxine 5'-phosphate + O2 = pyridoxal 5'-phosphate + H2O2 [RHEA:15149]
  Cofactors: FMN
  Evidence for the pathway: by sequence model

Sub-pathway: pyridoxal 5'-phosphate from pyridoxine 5'-phosphate
Step 1 of 1: Pyridoxine/pyridoxamine 5'-phosphate oxidase, gene pdxH (RPC_1136), UniProt Q21A86, EC 1.4.3.5
  pyridoxamine 5'-phosphate + O2 + H2O = pyridoxal 5'-phosphate + H2O2 + NH4(+) [RHEA:15817]
  pyridoxine 5'-phosphate + O2 = pyridoxal 5'-phosphate + H2O2 [RHEA:15149]
  Cofactors: FMN
  Evidence for the pathway: by sequence model
